The Rhomboid Protease (Rhomboid) Family (TC 9.B.104)

Transporter Classification Database family. Class 9: Incompletely Characterized Transport Systems; subclass 9.B: Putative transport proteins.

Structures of the prokaryotic homologues of rhomboid proteases reveal a core of six transmembrane helices, with the active-site residues residing in a hydrophilic cavity in the center of the membrane. The native environment of rhomboid protease is a lipid bilayer. Akiyama and Maegawa 2007 characterized sequence features in LY2 that allow efficient cleavage by the E. coli GlpG rhomboid protease (TC# 9/B/104.1.1) and identified two elements, a hydrophilic region encompassing the cleavage site and helix-destabilizing residues in the downstream hydrophobic region. GlpG prefers residues with a small side chain and a negative charge at the P1 and P1' sites, respectively.

Crystals of GlpG in a lipid environment were obtained at 1.7 Å resolution (Vinothkumar, 2011). The structure revealed well-ordered and partly ordered lipid molecules forming an annulus around the protein. Lipid molecules adapt to the surface features of the protein and arrange such that they match the hydrophobic thickness of GlpG. Wang et al. 2006 describe the 2.1 Å resolution crystal structure of the GlpG core domain. Residues previously shown to be involved in catalysis, including a Ser-His dyad and several water molecules, are found in the protein interior at a depth below the membrane surface. This active site is accessible by substrate through a large 'V-shaped' opening that faces laterally towards the lipid, but is blocked by a half-submerged loop structure. Thus, the scission of peptide bonds takes place within the hydrophobic environment of the membrane bilayer. A gating mechanism for GlpG that involved movement of TMS 5 controls substrate access to its hydrophilic active site (Wang et al. 2006). It has been proposed that the channels through the rhomboid protease homologues, the derlins (see TC#s 3.A.16 and 3.A.26), some of which have lost their protease activities, serve as protein channels that transport ER lumen proteins into the cytoplasm for protease-mediated degradation (Neal et al. 2018), but see also Wu and Rapoport 2018 for another possibility involving Hrd1 as the channel.

The primary function of rhomboids in eukaryotes is to cleave integral membrane proteins to release signalling molecules. These signals, when disrupted, can contribute to various diseases. The Ser-His catalytic dyad is buried within the membrane. The substrate entry gate is composed of helix 5 and loop 5 (Lazareno-Saez et al., 2011) who compared the open and closed conformations of GlpG. Possibly loop 4 acts as an anchor for the substrate gate. Membrane immersion bestows rhomboid proteases with the ability to identify substrates primarily based on reading their intrinsic transmembrane dynamics (Moin and Urban 2012).

Rhomboid proteases generally facilitate the cleavage of peptide bonds within or adjacent to cell membranes. Roberts et al. 2024 demonstrated that Vibrio cholerae expresses two active rhomboid proteases that cleave a shared substrate at distinct sites, resulting in differential localization of the processed protein. The rhomboid protease rhombosortase (RssP) processes a C-terminal domain called GlyGly-CTERM, as demonstrated by its effect on the extracellular serine protease VesB during its transport through the V. cholerae cell envelope. Roberts et al. 2024 characterized the substrate specificity of RssP and GlpG, the universally conserved bacterial rhomboid proteases. RssP has cleavage specificity distinct from that of GlpG, and specific residues within the GlyGly-CTERM of VesB target it to RssP over GlpG, allowing for efficient proteolysis. RssP cleaves VesB within its transmembrane domain, whereas GlpG cleaves outside the membrane in a disordered loop that precedes the GlyGly-CTERM. Cleavage of VesB by RssP initially targets VesB to the bacterial cell surface and, subsequently, to outer membrane vesicles, while GlpG cleavage results in secreted, fully soluble VesB (Roberts et al. 2024).

The ER-associated degradation (ERAD) pathway serves as an important cellular safeguard by directing incorrectly folded and unassembled proteins from the ER of eukaryotes to the proteasome. Fleig et al. (2012) showed that the evolutionarily conserved rhomboid family protein RHBDL4 is a ubiquitin-dependent ER-resident intramembrane protease that is upregulated upon ER stress. RHBDL4 cleaves single-spanning and polytopic membrane proteins with unstable transmembrane helices, leading to their degradation by the canonical ERAD machinery. RHBDL4 specifically binds the AAA -ATPase p97, suggesting that proteolytic processing and dislocation into the cytosol are functionally linked. The phylogenetic relationship between rhomboids and the ERAD factor derlin suggests that substrates for intramembrane proteolysis and protein dislocation are recruited by a shared mechanism.

The BAG6 complex is an upstream loading factor for tail-anchored membrane proteins entering the TRC40-dependent pathway for posttranslational delivery to the endoplasmic reticulum. BAG6 also enhances proteasomal degradation of mislocalized proteins by selectively promoting their ubiquitination. BAG6-dependent ubiquitination of mislocalized proteins is reversible, and the glutamine-rich tetratricopeptide repeat-containing protein α, (SGTA) antagonizes this process. Promoting the deubiquitination of mislocalized proteins that are already covalently modified reverses the actions of BAG6, inhibiting its capacity to promote substrate-specific degradation (Leznicki and High 2012).

From proteases that cleave peptide bonds in the plane of the membrane, rhomboids have evolved into a heterogeneous superfamily with a wide range of different mechanistic properties (Bergbold and Lemberg 2013). In mammals, 14 family members have been annotated based on a shared conserved membrane-integral rhomboid core domain. Homologues include intramembrane serine proteases and diverse proteolytically inactive proteins. While the function of rhomboid proteases is the proteolytic release of membrane-tethered factors, rhomboid pseudoproteases, including iRhoms and derlins, interact with their clients without cleaving them. It has become evident that specific recognition of membrane protein substrates by the rhomboid fold reflects a spectrum of cellular functions ranging from growth factor activation and trafficking control to membrane protein degradation (Bergbold and Lemberg 2013).

Misfolded membrane proteins in the endoplasmic reticulum (ER) can aggregate and stress out cells resulting in cell death, as seen in cancer, diabetes, and neurodegeneration (Devanshi Agarwal, personal communication). ER-resident rhomboid pseudoproteases, specifically derlins (Der1 or Dfm1), have a chaperone-like function in alleviating these aggregates. Exploring the mechanism of this growth stress and chaperone-like function revealed that the yeast derlin Dfm1 interacts closely with the ubiquitin-proteasome system. Misfolded protein aggregates sequester ubiquitin in the absence of Dfm1, depleting cells' free ubiquitin pools and therefore, resulting in growth stress. Restoration of the free ubiquitin pool rescues growth stress in yeast cells, regardless of misfolded protein aggregation. This implicates Dfm1 and derlins as potential therapeutic targets for misfolded protein-related diseases such as cystic fibrosis and neurodegeneration (Devanshi Agorwal, unpublished results).

With their catalytic rate limited by diffusion, rhomboids fold to distort surrounding lipids, overcome the viscosity limit of the membrane, and accelerate its search for substrates. Thus, evolution can boost the diffusion of enzymes in the crowded and viscous environment of the membrane. Some rhomboid proteins that lost their catalytic residues still play important roles in membrane biology. Derlins, for example, facilitate ER associated degradation of damaged proteins to safeguard the health of a cell.Possibly derlins disrupt local lipid interactions to help the Hrd1 channel (TC# 3.A.16) translocate damaged proteins across the ER membrane (Kreutzberger et al. 2019).